Tyrosine metabolism in Acinetobacter baumannii ATCC 19606 = CIP 70.34 = JCM 6841
Subsystem of Curated model of A. baumannii ATCC 19606 (BioModels MODEL2406250008), a genome-scale metabolic model of Acinetobacter baumannii ATCC 19606 = CIP 70.34 = JCM 6841. It holds 17 reactions and 32 genes.

- Succinate semialdehyde + NAD+ + H2O → Succinate + NADH + H+ in the cytoplasm. succinate-semialdehyde:NAD+ oxidoreductase (EC 1.2.1.16, 1.2.1.24), encoded by PROKKA_03704 or PROKKA_01365 or PROKKA_00083.
- Succinate semialdehyde + NADP+ + H2O → Succinate + NADPH + H+ in the cytoplasm. succinate-semialdehyde:NADP+ oxidoreductase (EC 1.2.1.16, 1.2.1.79), encoded by PROKKA_03704 or PROKKA_01365 or PROKKA_00083.
- 3-(4-Hydroxyphenyl)pyruvate + L-Glutamate ⇌ 2-Oxoglutarate + L-Tyrosine in the cytoplasm. L-tyrosine:2-oxoglutarate aminotransferase (EC 2.6.1.1, 2.6.1.5, 2.6.1.9, 2.6.1.57), encoded by PROKKA_00510 or PROKKA_02062 or PROKKA_01033.
- Tyramine + Oxygen + H2O ⇌ 4-Hydroxyphenylacetaldehyde + Ammonia + Hydrogen peroxide in the cytoplasm. Tyramine:oxygen oxidoreductase(deaminating)(flavin-containing) (EC 1.4.3.4, 1.4.3.21, 1.4.9.2), encoded by PROKKA_02776.
- 3-(4-Hydroxyphenyl)pyruvate + Oxygen → Homogentisate + CO2 in the cytoplasm. 4-Hydroxyphenylpyruvate:oxygen oxidoreductase (hydroxylating,decarboxylating) (EC 1.13.11.27), encoded by PROKKA_01312.
- Homogentisate + Oxygen + NADPH → Gentisate aldehyde + CO2 + NADP+ + H2O + H+ in the cytoplasm. L-2,4-diaminobutyrate decarboxylase (EC 4.1.1.-), encoded by PROKKA_02118.
- 4-Hydroxyphenylacetate + Oxygen + NADH + H+ ⇌ 3,4-Dihydroxyphenylacetate + NAD+ + H2O in the cytoplasm. 4-hydroxyphenylacetate,NADH:oxygen oxidoreductase (3-hydroxylating) (EC 1.14.14.9), encoded by PROKKA_00462.
- 3-Hydroxyphenylacetate + Oxygen + NADH + H+ ⇌ 3,4-Dihydroxyphenylacetate + NAD+ + H2O in the cytoplasm. 3-Hydroxyphenylacetate,NADH:oxygen oxidoreductase (3-hydroxylating) (EC 1.14.14.9), encoded by PROKKA_00462.
- 4-Maleylacetoacetate → 4-Fumarylacetoacetate in the cytoplasm. 4-Maleylacetoacetate cis-trans-isomerase (EC 5.2.1.2), encoded by PROKKA_01309.
- 4-Fumarylacetoacetate + H2O → Acetoacetate + Fumarate in the cytoplasm. 4-fumarylacetoacetate fumarylhydrolase (EC 3.7.1.2), encoded by PROKKA_01308.
- L-Dopachrome ⇌ 5,6-Dihydroxyindole + CO2 in the cytoplasm. L-2,4-diaminobutyrate decarboxylase (EC 4.1.1.-), encoded by PROKKA_02118.
- 5,6-Dihydroxyindole + CO2 ⇌ 2-Carboxy-2,3-dihydro-5,6-dihydroxyindole in the cytoplasm. L-2,4-diaminobutyrate decarboxylase (EC 4.1.1.-), encoded by PROKKA_02118.
- Dopamine + Oxygen + H2O ⇌ 3,4-Dihydroxyphenylacetaldehyde + Ammonia + Hydrogen peroxide in the cytoplasm. 4-(2-Aminoethyl)-1,2-benzenediol:oxygen oxidoreductase(deaminating)(flavin-containing) (EC 1.4.3.4, 1.4.3.21, 1.4.9.2), encoded by PROKKA_02776.
- 5-Carboxymethyl-2-hydroxymuconate → 5-Carboxy-2-oxohept-3-enedioate in the cytoplasm. 5-Carboxymethyl-2-hydroxymuconate delta2,delta4-2-oxo,delta3-isomerase (EC 5.3.3.10), encoded by PROKKA_02546.
- 4-Hydroxyphenylacetyl-CoA + Glycine ⇌ p-Hydroxyphenylacetylglycine + CoA in the cytoplasm. acyltransferase OR acetyl transferase OR acyl- CoA thiolase OR beta-ketoadipyl CoA thiolase OR GCN5-related N-acetyltransferase (EC 2.3.1.-), encoded by PROKKA_03574 or PROKKA_03674 or PROKKA_02881 or PROKKA_02742 or PROKKA_01711 or PROKKA_01652 or PROKKA_02587 or PROKKA_02782 or PROKKA_03178 or PROKKA_03592 or PROKKA_00933.
- 3,4-Dihydroxyphenylethyleneglycol + NAD+ ⇌ 3,4-Dihydroxymandelaldehyde + NADH + H+ in the cytoplasm. 3,4-dihydroxyphenylethyleneglycol:NAD+ oxidoreductase (EC 1.1.1.1), encoded by PROKKA_02597 or PROKKA_01871 or PROKKA_02544 or PROKKA_02902.
- (Z)-4-Hydroxyphenylacetaldehyde oxime + NADPH + Oxygen ⇌ 4-Hydroxymandelonitrile + NADP+ in the cytoplasm. flavin-binding family monooxygenase (EC 1.14.13.-), encoded by PROKKA_03359 or PROKKA_01255 or PROKKA_01589 or PROKKA_03352.